Envelope proteins and their potential roles in EDMD physiopathology
Organism: Homo sapiens. WikiPathways WP4535.
Classified as: Emery-Dreifuss muscular dystrophy; disease pathway

Schematic model of the nuclear envelope proteins and their potential roles in Emery-Dreyfuss muscular dystrophy (EDMD) physiopathology.

Nuclear lamins form a meshwork. It interacts with proteins of the nuclear envelope, i.e., EMD, LBR, TMPO, SUN, and MAN1, and with several transcription factors. Through nesprin proteins, lamins interact with actin microfilaments, microtubules, and cytoplasmic intermediate filaments, connecting the nuclear lamina to the extracellular matrix.
MKL1 translocates into the nucleus and together with SRF induces gene expression. In addition, EMD facilitates polymerization of nuclear actin, reducing the nuclear export of MKL1 to the cytoplasm. In EDMD cells, emerin mislocalizes and is unable to modulate nuclear actin polymerization. G-actin binds to MKL1 and it is exported from the nucleus, impairing gene expression. YAP and TAZ are key transcription factors for cell proliferation. YAP/TAZ activation causes their nuclear accumulation, promoting cell proliferation, and inhibiting differentiation. Nuclear localization of YAP/TAZ is increased in patient myoblasts with LMNA mutations.

How the pathway is wired:
- Serum or mechanical stimulation leads to RhoA [cytosol]
- RhoA [cytosol] stimulates MAPK1 {P}:MAPK3 {P} complex
- RhoA [cytosol] stimulates MAP3K9 [cytosol]
- MAP3K9 [cytosol] binds TAZ (WWTR1) [cytosol]
- TAZ (WWTR1) [cytosol] stimulates MAP3K9 [cytosol]
- MAP3K9 [cytosol] stimulates SRF [nucleus]
- TGFB1:TGFB2:TGFB3 complex stimulates Smad3 {P}:Smad2 {P} complex
- Smad3 {P}:Smad2 {P} complex stimulates Smad2:Smad3 complex
- SOS2 [cytosol] stimulates HRAS:NRAS:KRAS complex
- HRAS:NRAS:KRAS complex stimulates MAP2K2:MAP2K1 complex
- MAP2K2:MAP2K1 complex stimulates Smad3 {P}:Smad2 {P} complex
- MAP2K2:MAP2K1 complex stimulates MAPK1 {P}:MAPK3 {P} complex
- Cofilin-1 (CFL1) {P} [cytosol] binds F-actin [cytosol]
- F-actin [cytosol] binds SYNE1:SYNE2 complex
- SYNE1:SYNE2 complex binds SUN (SUN1) [nucleus]
- SUN (SUN1) [nucleus] binds ADCY1:ADCY2:ADCY3:ADCY4:ADCY5:ADCY6:ADCY7:ADCY8:ADCY9:ADCY10 complex
- Intermediate filament [cytosol] binds PLEC [cytosol]
- PLEC [cytosol] binds SYNE3 [nucleus]
- SYNE3 [nucleus] binds SUN (SUN1) [nucleus]
- SUN (SUN1) [nucleus] binds ADCY9:ADCY1:ADCY10:ADCY4:ADCY7:ADCY3:ADCY2:ADCY8:ADCY5:ADCY6 complex
- Microtubule [cytosol] binds KIF5B [cytosol]
- KIF5B [cytosol] binds SYNE4 [nucleus]
- SYNE4 [nucleus] binds SUN (SUN1) [nucleus]
- SUN (SUN1) [nucleus] binds LEMD3 [nucleus]
- TMEM43 [nucleus] binds SUN (SUN1) [nucleus]
- LBR [nucleus] binds BANF1 [nucleus]
- EMD [nucleus] binds BANF1 [nucleus]
- TMPO [nucleus] binds BANF1 [nucleus]

Also drawn, without a connecting line: TAZ (WWTR1):YY1AP1 complex; Grb2 {P}; SOS1 [cytosol]; YY1AP1 [cytosol]; Smad4 [cytosol]; Smad2 {P} [nucleus]; Smad3 {P} [nucleus]; MAP3K9 [nucleus]; Smad4 [nucleus]

Members (46): ADCY1, ADCY2, ADCY3, ADCY4, ADCY5, ADCY6, ADCY7, ADCY8, ADCY9, SYNE1, TGFB1, TGFB2, WWTR1, YY1AP1, TMPO, SYNE4, PLEC, MAP2K2, SMAD3, CFL1, SYNE3, HRAS, SOS2, GRB2, SUN1, NRAS, MAP2K1, SMAD2, MAPK1, EMD, CCN2, BANF1, MAPK3, SYNE2, SMAD4, TMEM43, ADCY10, MAP3K9, LEMD3, SRF, KIF5B, KRAS, SOS1, LBR, RHOA, TGFB3

Diagram labels: Cytosol; Nuclear lamins; Nucleus; Nuclear pore complex; DNA
References:
- Brull A et al. (2018) The Pathogenesis and Therapies of Striated Muscle Laminopathies. Front Physiol. PMID 30425656